# C1b-C8x:*-*:C1b+C5a-C8x+C8y; C1b-C8x:*-*:C1b+C6a-C8x+C8y; C5a-C8y:*-*:C1b+C5a+O5a-C8x+C5a+O2x; C6a-C8y:O6a+*-*+O2x:C1b+O6a-C8x+O1a; O5a-O2x:*-C8y:C5a-C8y
KEGG reaction class RC03089 (atom-type changes at the reaction centre, the different atoms and the matched atoms)

## Substrate-product pairs
- S-(5-Hydroxy-2-furoyl)-CoA / 2-Oxoglutaryl-CoA

## Reactions
- S-(5-Hydroxy-2-furoyl)-CoA + H2O <=> 2-Oxoglutaryl-CoA (R10211)

## Pathways
- Furfural degradation (rn00365)
- Metabolic pathways (rn01100)
- Microbial metabolism in diverse environments (rn01120)
